N-(oxo-5,6-dihydrophenanthridin-2-yl)-N,N-dimethylacetamide hydrochloride
Equus caballus, Comparative Toxicogenomics Database, MeSH C434926

N-(oxo-5,6-dihydrophenanthridin-2-yl)-N,N-dimethylacetamide hydrochloride results in decreased expression of protein:
- TNF (PMID 31246122)
